MNXR176260: L-xylo-3-hexulose reductase

Reaction: a reduced two electron carrier (MNXM36) + L-xylo-3-hexulose (MNXM8830) = D-sorbitol (MNXM736685) + Acceptor (MNXM8975)
Not balanced or not checked.

The same reaction in each source database:
- ModelSEED rxn22378 (L-xylo-3-hexulose reductase; RXN-12080.c): L-xylo-3-hexulose + Donor-H2 = Sorbitol + Acceptor
